Text mining of the figure suggests these Homo sapiens genes: FOS, SOCS3, PTEN, CNTF

Caption: Representative axon regeneration-regulating pathways discovered in genetic model organisms. (a) In C. elegans, axon injury triggers elevation of intracellular Ca2+ and cAMP, and activation of the DLK-1 MAPK cascade and PKA kinase. The DLK-1 level is negatively regulated by the E3 ligase RPM-1. The transcriptional factors CEBP-1 and CRH-1/CREB mediates the effects of these kinases respectively and regulate different aspects in axon regeneration. (b) In Drosophila adult CNS, the DLK/Wallenda MAPKKK promotes Wallerian degeneration through the JNK signaling. Together with PKA, JNK also promotes axon regrowth in sLNv neurons in the fly brain. (c) In Drosophila larvae NMJ, the DLK pathway stabilizes synapses after transient cytoskeletal disruption. In the presence of persistent cellular stress, the JNK phosphatase Puckered (Puc) is also activated and leads to synapse disassembly by antagonizing the JNK signaling. (d) In mouse RGCs, the mTOR-dependent protein synthesis is essential for neuron survival and axon regrowth after optic nerve injury. Releasing suppression of SOCS3, PTEN, or TSC1/2 on this pathway can re-activate the mTOR signaling and promote axon regeneration.
Paper: Genetic dissection of axon regeneration. Zhiping Wang, et al. Curr Opin Neurobiol. ;21(1):189-196. PMC3070659, Figure 1
Pathway figure: Representative axon regeneration-regulating pathways discovered in genetic model organisms
